FBXW5
Type: protein
Organism: Homo sapiens
Identifier: Q969U6
Protein name: F-box/WD repeat-containing protein 5

Curated causal relations that act on it:
PLK4 (Serine/threonine-protein kinase PLK4) down-regulates the activity of FBXW5 by phosphorylation at Ser151 (SQFNKDDsLLLASGV).
  Evidence (PMID 21725316): The activity of SCF-FBXW5 is in turn negatively regulated by Polo-like kinase 4 (PLK4), which phosphorylates FBXW5 at Ser 151 to suppress its ability to ubiquitylate HsSAS-6.

APC-c (complex: CDC27, CDC16, CDC26, ANAPC13, ANAPC1, ANAPC11, CDC23, ANAPC7, ANAPC5, ANAPC4, ANAPC2, ANAPC10) destabilizes FBXW5 by ubiquitination.
  Evidence (PMID 21725316): We show that FBXW5 levels are controlled by the anaphase-promoting (APC/C) complex, which targets FBXW5 for degradation during mitosis and G1, thereby helping to reset the centrosome duplication machinery.